Reaction: H2O + Epicillin <-> Substituted beta-amino acid (SABIO-RK)

Aeromonas hydrophila: beta-lactamase (EC 3.5.2.6).
  - H2O + Epicillin => Substituted beta-amino acid; rate law Michaelis-Menten; recombinant; pH 6.5, 30 °C; kcat 0.6 s^-1, kcat/Km(Epicillin) 2000 M^-1 s^-1, Km(Epicillin) 0.0003 ± 1e-05 M
Bacillus cereus: beta-lactamase (EC 3.5.2.6).
  - Epicillin + H2O => Substituted beta-amino acid; rate law Michaelis-Menten; recombinant; pH 6.5, 30 °C; kcat/Km(Epicillin) 2.9e+05 M^-1 s^-1, kcat 160 s^-1, Km(Epicillin) 0.00055 ± 1e-05 M
Stenotrophomonas maltophilia: beta-lactamase (EC 3.5.2.6), P52700. Source: Kinetic analysis of extension of substrate specificity with Xanthomonas maltophilia, Aeromonas hydrophila, and Bacillus cereus metallo-beta-lactamases (PMID 7695305).
  - Epicillin + H2O => Substituted beta-amino acid; rate law Michaelis-Menten; pH 6.5, 30 °C; Km(Epicillin) 5e-05 ± 2e-06 M, kcat/Km(Epicillin) 5.3e+06 M^-1 s^-1, kcat 265 s^-1